A compound

Properties
- Formula: C43H70O11
- Exact mass: 762.4918
- Mol weight: 763.0093
- Sequence: 0 Mad  1 Ete  2 Mad  3 Mte  4 Man  5 Mad  6 Man  7 Mte  8 Mtk 9 Etn  10 Mtk  11 Mtk  12 Mte  13 Mtd  14 Etn
- Type: PK

Classification
- Lipids > PK  Polyketides > PK09 Polyether antibiotics

This compound is Narasin B.
KEGG compound C15834
Also called: A28086B

Cross-references
- CAS: 58439-94-4
- PubChem: 47205157
- ChEBI: 80117
